Organism: Homo sapiens

Regulation collected from pathway and interaction resources:
- NHERF1 (Na(+)/H(+) exchange regulatory cofactor NHE-RF1) acts on [this gene product] [BioGRID, DOMINO, HINT, HPRD, IntAct, PDZBase, SPIKE; PMID 11285285, 20937695, 33961781]
- NHERF2 (Na(+)/H(+) exchange regulatory cofactor NHE-RF2) acts on [this gene product] [HINT, HPRD, IntAct, PDZBase, SPIKE; PMID 11285285, 33961781]
- AR (Androgen receptor) regulates transcription of [this gene product] [HTRIdb; PMID 20610535]
- FOXP3 (Forkhead box protein P3) regulates transcription of [this gene product] [HTRIdb; PMID 20554955]
- Binding partners, no direction known: EZR [HPRD, SPIKE; PMID 11285285]; TEX13A [HuRI, IntAct; PMID 25416956, 32296183]

Intercellular roles and location: intracellular

Target: TBC1D10A
Identifier: Q9BXI6
Protein name: TBC1 domain family member 10A